CB 403
Homo sapiens, Comparative Toxicogenomics Database, MeSH C474928

CB 403 results in increased expression of protein:
- CCNB1 (PMID 12694875)

CB 403 results in decreased expression of protein:
- CCNE1 (PMID 12694875)
